dextrin dextranase
Rhea reaction RHEA:14625

Enzyme classification: EC 2.4.1.2, dextrin dextranase
Equation: [(1->6)-alpha-D-glucosyl](n+1) + [(1->4)-alpha-D-glucosyl](n) = [(1->6)-alpha-D-glucosyl](n) + [(1->4)-alpha-D-glucosyl](n+1)
Participants:
- [(1->6)-alpha-D-glucosyl](n+1): POLYMER:11144; formula H2O(C6H10O5)n+1, charge (0)(0)n+1; polymer of CHEBI:18269
- [(1->4)-alpha-D-glucosyl](n): POLYMER:9584; formula H2O(C6H10O5)n, charge (0)(0)n; polymer of CHEBI:15444
- [(1->6)-alpha-D-glucosyl](n): POLYMER:11145; formula H2O(C6H10O5)n, charge (0)(0)n; polymer of CHEBI:18269
- [(1->4)-alpha-D-glucosyl](n+1): POLYMER:9587; formula H2O(C6H10O5)n+1, charge (0)(0)n+1; polymer of CHEBI:15444
Status: approved, chemically balanced.
Gene Ontology function: GO:0050103 dextrin dextranase activity
Cross-references: MetaCyc DEXTRIN-DEXTRANASE-RXN; KEGG R02121

Literature: PMID:24540594, PMID:14917661, PMID:18136472
